carbobenzoxy-leucyl-leucyl-leucine
Homo sapiens, Comparative Toxicogenomics Database, MeSH C098734

Carbobenzoxy-leucyl-leucyl-leucine results in increased expression of protein:
- HIF1A (PMID 10866824)
